# SSU72 (SSU72 homolog, RNA polymerase II CTD phosphatase)

Organism: Homo sapiens
Source: CollecTRI2
Regulator class: candidate transcription cofactor
Content: signed links from curated resources and from text mining of abstracts (ExTRI2); counts in brackets are statements of an increase or a decrease

Activated targets (3):
- FOXP3 (forkhead box P3): ExTRI2; PMID 33850312
- HNF4A (hepatocyte nuclear factor 4 alpha): ExTRI2; PMID 34616001
- TAT (tyrosine aminotransferase): ExTRI2; PMID 25319827

Repressed targets (1):
- STAT3 (signal transducer and activator of transcription 3): ExTRI2 (0 up, 2 down); PMID 28710354

Targets with no sign in the literature, given a positive sign by the database's default rules (1):
- NANOG (Nanog homeobox): ExTRI2; PMID 25319827
